Pathway figure: Evolution of memory system‐related genes
Paper: Evolution of memory system‐related genes. Amal Bajaffer, et al. FEBS Open Bio. 2021 Dec;11(12):3201-3210. PMC8634864, F2
Candidate Homo sapiens genes, from OCR of the figure and alias matching: CA12, SRC, MAL

Caption: Memory system‐related genes in vertebrates and their roles. Learning induces the release of neurotransmitters such as glutamate and neuronal growth factors such as BDNF, which activate various receptor families and allow the recruitment of several intracellular signaling pathways, including second messengers and protein kinases. These signaling pathways control the following processes: 1) posttranslational modifications such as phosphorylation of postsynaptic glutamatergic receptors; 2) activation of the CREB‐mediated gene cascade, which triggers the expression of target genes such as IEGs (Zif268, c‐Fos, and C/EBP), thereby regulating the expression of late response genes, which are essential for long‐term structural and functional neuronal changes. The expression of these genes is regulated by many posttranscriptional and translational mechanisms, for example, the mTOR pathway, as well as by epigenetic mechanisms involving DNA methylation and histone methylation (M) and/or acetylation. This figure was modified from Alberini et al., 2017 [].
